Pyrroloquinoline quinone biosynthesis in Rhizobium meliloti (strain 1021) (Ensifer meliloti) (Sinorhizobium meliloti)

Class: Cofactor biosynthesis

Member: Coenzyme PQQ synthesis protein A, gene pqqA (RB0197), UniProt Q9EXV2
  Function: Required for coenzyme pyrroloquinoline quinone (PQQ) biosynthesis. PQQ is probably formed by cross-linking a specific glutamate to a specific tyrosine residue and excising these residues from the peptide (By similarity).
Member: Coenzyme PQQ synthesis protein B, gene pqqB (RB0198), UniProt Q9EXV1
  Function: May be involved in the transport of PQQ or its precursor to the periplasm.
  Evidence for the pathway: by sequence model
Member: Pyrroloquinoline-quinone synthase, gene pqqC (RB0199), UniProt Q9EXV0, EC 1.3.3.11
  6-(2-amino-2-carboxyethyl)-7,8-dioxo-1,2,3,4,7,8-hexahydroquinoline-2,4-dicarboxylate + 3 O2 = pyrroloquinoline quinone + 2 H2O2 + 2 H2O + H(+) [RHEA:10692]
  Function: Ring cyclization and eight-electron oxidation of 3a-(2-amino-2-carboxyethyl)-4,5-dioxo-4,5,6,7,8,9-hexahydroquinoline-7,9-dicarboxylic-acid to PQQ.
  Evidence for the pathway: by sequence model
Member: PqqA binding protein, gene pqqD (RB0200), UniProt Q9EXU9
  Function: Functions as a PqqA binding protein and presents PqqA to PqqE, in the pyrroloquinoline quinone (PQQ) biosynthetic pathway.
  Evidence for the pathway: by sequence model
Member: PqqA peptide cyclase, gene pqqE (RB0201), UniProt Q9EXU8, EC 1.21.98.4
  [PQQ precursor protein] + S-adenosyl-L-methionine = E-Y cross-linked-[PQQ precursor protein] + 5'-deoxyadenosine + L-methionine + H(+) [RHEA:56836]
  Cofactors: [4Fe-4S] cluster
  Evidence for the pathway: by sequence model
